# deleted in malignant brain tumors 1 protein
KEGG ortholog K13912
Symbol: DMBT1

[Pathways]
- Salivary secretion (map04970)

[Genes in model organisms]
- Homo sapiens (human): DMBT1
- Mus musculus (house mouse): Dmbt1, Cdcp3
- Rattus norvegicus (rat): Dmbt1, Dmbt1l1

[References]
- Holmskov U et al. Cloning of gp-340, a putative opsonin receptor for lung surfactant protein D. Proc Natl Acad Sci U S A 96:10794-9 (1999) doi:10.1073/pnas.96.19.10794
- Kilpatrick DC. Animal lectins: a historical introduction and overview. Biochim Biophys Acta 1572:187-97 (2002) doi:10.1016/S0304-4165(02)00308-2
